Curated chemical-gene interactions, Comparative Toxicogenomics Database
Organism: Gallus gallus

The compound affects the expression of protein:
- NEFH, NEFL, NEFM (PMID 15938848)

The compound analog results in decreased activity of protein:
- ACHE, PNPLA6 (PMID 7654138)

The compound results in decreased activity of protein:
- ACHE (PMID 1781739)
- PNPLA6 (PMID 10774823)

The compound results in increased activity of protein:
- CAPN1 (PMID 22974967)

Interactions in context:
- [Nimodipine co-treated with Calcium Gluconate] inhibits the reaction [the compound results in increased activity of CAPN1 protein] (PMID 22974967)

Compound: methamidophos (MeSH C014655)
